Organism: Homo sapiens

Regulation collected from pathway and interaction resources:
- AR (Androgen receptor) regulates transcription of [this gene product] [HTRIdb; PMID 20610535]
- CTNNB1 (Catenin beta-1) induces transcription of [this gene product] [TFactS; PMID 12782598]

Intercellular roles and location: ecm, extracellular, ligand, secreted

Target: SPAG11B
Identifier: Q08648
Protein name: Sperm-associated antigen 11B